OptFlux repository model iLB1027: Pyruvate metabolism
Organism: an organism that the file does not name
4 reactions and 4 genes.
The model file names no subsystems; reactions are grouped by the subsystem or pathway that their identifiers have in BiGG, VMH, KEGG or MetaCyc, so a group may be only a fragment of its pathway.

1. Phosphoenolpyruvate carboxylase
   H2O + Phosphoenolpyruvate + CO2 -> Phosphate + Oxaloacetate + H+  (mitochondrion)
   Genes: G_300110

2. Acetyl-CoA Synthetase, EC 6.2.1.1
   CoA + ATP + Acetate -> Acetyl-CoA + Diphosphate + AMP  (chloroplast)
   Genes: G_302049

3. Acetyl-CoA Synthetase, EC 6.2.1.1
   ATP + CoA + Acetate -> AMP + Diphosphate + Acetyl-CoA  (cytoplasm)
   Genes: G_309133

4. Pyruvate carboxylase
   Pyruvate + ATP + Bicarbonate -> Oxaloacetate + H+ + ADP + Phosphate  (chloroplast)
   Genes: G_300984